SynGO synapse annotation of Slc6a9
Organism: Mus musculus
Type: Gene Ontology causal activity model
Rationale: Description of the GlyT1 knockout. Figure 2 illustrates [3H]Glycine Uptake in P2 membranes from brainstem/spinal cord mixed tissue and forebrain tissue from newborn mice. The figure shows a 70-80% reduction in [3H]Glycine Uptake in the knockout animals compared with the WT animals in both samples.. Experimental description: Generation of GlyT1-/- Mice
Gene products: Slc6a9

Annotated activities:
1. activity of Slc6a9 [PMID 1618338]
   part of: neurotransmitter uptake [PMID 1618338]